# PCDHA2
Organism: Homo sapiens
Identifier: Q9Y5H9
Protein name: Protocadherin alpha-2

Regulation collected from pathway and interaction resources:
PCDHA2 (Protocadherin alpha-2) acts on PCDHA2 [CellChatDB; PMID 32694982, 35253643]
Binding partners, no direction known: CRK [DOMINO, SPIKE; PMID 17474147]

Intercellular roles and location: adhesion, cell adhesion, cell surface, cell surface ligand, extracellular, intracellular, plasma membrane, plasma membrane transmembrane, receptor, transmembrane